Caption: Shikimate, chorismate, and ubiquinone biosynthesis pathway. T. gondii can de novo–synthesize shikimate and chorismate via a pentafunctional AROM complex, catalyzing the initial five steps (shaded in light blue) and chorismate synthase respectively. Chorismate is a precursor for the biosynthesis of ubiquinone, and the FS for the enzymes are color-coded (in circles). 3DAHP, 3-deoxy-D-arabinoheptulosonate 7-phosphate; 5-EPS, 5-enolpyruvylshikimate-3-phosphate; 3-DHQ, 3-dehydroquinate; ADCS, aminodeoxychorismate synthase; ADCL, aminodeoxychorismate lyase; PEP, phosphoenolpyruvate; 4-HB, 4-hydroxybenzoate.
Paper: Vitamin and cofactor acquisition in apicomplexans: Synthesis versus salvage. Aarti Krishnan, et al. J Biol Chem. 2020 Jan 17;295(3):701-714. PMC6970920, F9
Pathway figure: Shikimate, chorismate, and ubiquinone biosynthesis pathway
